MNXR155211: Ceramide delta 8 desaturase (d18:2:n-18C)

Reaction: N-octadecanoylsphingosine + 2 Ferrocytochrome b5 + O2 = N-(octadecanoyl)-sphinga-4,8-dienine + 2 Ferricytochrome b5 + 2 H2O
Not balanced or not checked.
Compounds:
- N-octadecanoylsphingosine (MNXM1092689; biggM:cer_18)
- Ferrocytochrome b5 (MNXM726614; biggM:focytb5)
- O2 (MNXM735438; chebi:15379), O2, charge 0, SMILES O=O
- N-(octadecanoyl)-sphinga-4,8-dienine (MNXM1092690; biggM:cer_182)
- Ferricytochrome b5 (MNXM726596; biggM:ficytb5)
- H2O (WATER; mnx:WATER), H2O, charge 0, SMILES [H]O[H]

The same reaction in each source database:
- BiGG CERD8DS_c (Ceramide delta 8 desaturase (d18:2:n-18C)): 2 H2O H2O + 2 Ferricytochrome b5 + N-(octadecanoyl)-sphinga-4,8-dienine = 2 H+ + O2 O2 + 2 Ferrocytochrome b5 + N-octadecanoylsphingosine
